# ykoK - Mycobacteriaceae

Organism: Mycobacteriaceae
Source: RegPrecise 3
Regulator type: RNA regulatory element
Genomes: Mycobacterium tuberculosis H37Rv (3 genes); Mycobacterium marinum M (3 genes); Mycobacterium avium 104 (6 genes); Mycobacterium smegmatis str. MC2 155 (1 genes); Mycobacterium abscessus ATCC 19977 (1 genes)

Regulated gene orthologs, most conserved first:
- COG1914 (Divalent cation-transport integral membrane protein): 3 of 5 genomes (MMAR_0315, MAV_5197, MAB_4716c)
- PE20 (PE-PGRS family protein): 2 of 5 genomes (Rv1806, MAV_2915)
- ppe (PPE family protein): 2 of 5 genomes (Rv1807, MAV_2914)

Biological process: Magnesium homeostasis
Effector: Magnesium ion, (Mg2+)
Regulator family: RF00380
